Regulon: CggR regulon
Species: Bacillus cereus ATCC 14579
Database: RegPrecise 3
Biological process: Glycolysis
Effector: Fructose-1,6-diphosphate
Regulator family: SorC
Regulator locus tag: BC5141
Regulog: CggR - Bacillales
Regulator type: Transcription factor
Regulation mode: repressor
Size: 2 genes in 1 operons
Method: comparative genomics reconstruction; positions are relative to the first gene's start codon

Regulated operons:
Operon cggR-gapA
  Site: TGGGACACAAAATGTCACTACGGGACGTAAAGTGACC at -61 (score 8.1)
  cggR (BC5141): Transcriptional regulator of central glycolytic gene, SorC family
  gapA (BC5140): NAD-dependent glyceraldehyde-3-phosphate dehydrogenase (EC 1.2.1.12)
